androst-5-ene-3beta,17beta-diol
Type: small molecule
Organism: Homo sapiens
Identifier: CHEBI:2710

Targets:
androst-5-ene-3beta,17beta-diol (small molecule) up-regulates the quantity of testosterone (small molecule) as its precursor. PMID 1537836